EC 3.4.24.56: insulysin (BRENDA) (part 2 of 10)
Reaction: Degradation of insulin, glucagon and other polypeptides. No action on proteins
Substrates and products in Homo sapiens: CH3NH-Leu-Tyr-Leu-CONHCH3 + H2O -> ? (energetic profile of proteolysis mechanism of IDE) [Amata 2009]; IDE shows catalytic activity toward two peptides of different length, simulating a portion of B chain of insulin, analysis by density functional theory method and the hybrid exchange-correlation functional B3LYP in gas phase and in the protein environment, modelling, reaction mechanism, overview. The proteolysis reaction is exothermic and proceeds quickly as the barrier in the rate-limiting step falls widely within the range of values expected for an enzymatic catalysis [Amata 2009]; 7-methoxycoumarin-4-yl-acetyl-RPPGFSAFK-2,4-dinitrophenyl + H2O -> ? (fluorogenic bradykinin-mimetic IDE substrate V) [Manolopoulou 2009]; insulin + H2O -> insulin peptide fragments (IDE forms an enclosed catalytic chamber that completely engulfs and intimately interacts with a partially unfolded insulin molecule. The unique size, shape, charge distribution, and exosite of the IDE catalytic chamber contribute to its high affinity for insulin, IDE-insulin binding structure and interaction analysis, overview) [Manolopoulou 2009]; peptide V + H2O -> ? (a bradykinin-mimetic fluorogenic peptide substrate V) [Ralat 2009]; the putative ATP-binding domain is a key modulator of IDE proteolytic activity [Cabrol 2009]; insulin-like peptide 3 + H2O -> processed insulin-like peptide 3 + WSTEA (IDE cleaves the peptide bond between R26 and W27 of the B-chain, and releases a pentapeptide, WSTEA, from the C-terminal of the B-chain, cleavage product identification by mass spectrometry, INSL-3 structure, overview) [Zhang 2010]; insulin + H2O -> insulin peptide fragments (IDE uses the size and charge distribution of the catalytic chamber and structural flexibility of the substrates to selectively recognize and degrade insulin) [Hulse 2009]; the substrates often possess disulfide bonds that are involved in enzyme-substrate interactions, e.g. insulin possesses three disulfide bonds. The exosite interaction serves as a molecular tether allowing the proper positioning of the C-terminal end of the substrate to the catalytic site, exosite binding ligands can activate the enzyme, the exosite has regulatory function. Tyr831 is also involved in substrate positioning, enzyme-substrate interactions required for the regulation of the enzyme with open and closed stages, mechanism, overview. The closed stage in absence of substrate is unstable. IDE is an allosteric enzyme [Hulse 2009]
Substrates and products in Homo sapiens: Abz-GGFLRKHGQ-EDDnp + H2O -> Abz-GGFLR + KHGQ-EDDnp (substrate or small peptide activation occurs through a cis effect) [Song 2011]; amyloid beta-peptide + H2O -> ? (activation in trans is observed with extended substrates that occupy both the active and distal sites) [Song 2011]; protein ANP + H2O -> ? [Ralat 2011a]; protein BNP + H2O -> ? [Ralat 2011a]; protein CNP + H2O -> ? [Ralat 2011a]; protein DNP + H2O -> ? [Ralat 2011a]; urodilatin + H2O -> ? [Ralat 2011a]; amyloid beta peptide + H2O -> ? (the catalytic mechanisms for the hydrolysis of the three different peptide bonds (Lys28-Gly29, Phe19-Phe20, and His14-Gln15) of amyloid beta peptide is determined: For all these peptides, the nature of the substrate is found to influence the structure of the active enzyme-substrate complex. (1) activation of the metal-bound water molecule, (2) formation of the gem-diol intermediate, and (3) cleavage of the peptide bond. The process of water activation is found to be the rate-determining step for all three substrates) [Bora 2010b]; (7-methoxycoumarin-4-yl)acetyl-NPPGFSAFK-2,4-dinitrophenyl + H2O -> ? (bradykinin mimetic substrate V) [Ralat 2011b]; ubiquitin + H2O -> ? (IDE cleaves ubiquitin in a biphasic manner, first, by rapidly removing the two C-terminal glycines (kcat = 2/sec) followed by a slow cleavage between residues 72-73 (kcat = 0.07/sec), thereby producing the inactive Ub1-74 and Ub1-72) [Ralat 2011b]; amyloid beta peptide + H2O -> ? [Kummer 2012]; ATTO 655-Cys-Lys-Leu-Val-Phe-Phe-Ala-Glu-Asp-Trp + H2O -> ? [Charton 2014]; amyloid beta-peptide 1-40 + H2O -> ? (product: cleavage occurs at peptide bonds Phe19-Phe20, Phe20-Ala21, and Leu34-Met35, with the latter cleavage site being the initial and principal one) [Abdul-Hay 2012]; amyloid beta-peptide 1-42 + H2O -> ? (product: cleavage occurs at peptide bonds Phe19-Phe20, Phe20-Ala21, and Leu34-Met35, with the latter cleavage site being the initial and principal one) [Abdul-Hay 2012]; 7-methoxycoumarin-4-yl-acetyl-RPPGF-SAFK-2,4-dinitrophenyl + H2O -> ? [McCord 2013]; (7-methoxycoumarin-4-yl)acetyl-RPPGFSAFK(2,4-dinitrophenyl)-OH + H2O -> ? [Sharma 2015]; Abz-GGFLRKHGQ-EDDnp + H2O -> ? [Kurochkin 2017]; amyloid beta + H2O -> ? [Kurochkin 2017, Stefanidis 2018]; (7-methoxycoumarin-4-yl)acetyl-QKLVFFAEDVK(2,4-dinitrophenyl)-OH + H2O -> ? [Stefanidis 2018]; (7-methoxycoumarin-4-yl)acetyl-VEALYLVCGEK(2,4-dinitrophenyl)-OH + H2O -> ? [Stefanidis 2018]; a functional requirement for active site residues F115, A140, F141, Y150, W199, F202, F820, and Y831 is established, and specific contributions of residue charge, size, and hydrophobicity to substrate binding, specificity, and proteolysis are demonstrated [Stefanidis 2018]
Substrates and products in Homo sapiens: amyloid-beta + H2O -> ? (amyloid-beta monomers, either alone in solution or in dynamic equilibrium with higher aggregates, are cleaved at multiple sites by activity of insulin-degrading enzyme. Met35-Val36 is a cleavage site in the amyloid-beta sequence. Amyloid-beta fragments resulting from cleavage by insulin-degrading enzyme form non-toxic amorphous aggregates) [Hubin 2016]; beta-amyloid (Abeta)1-40 + H2O -> ? [Tundo 2016]; bradykinin + H2O -> ? [Tundo 2016]; somatostatin + H2O -> ? (somatostatin in addition to being a substrate, is also able to bind to two additional exosites, which play different roles according to the size of the substrate and its binding mode to the catalytic cleft of the enzyme. One exosite, which displays high affinity for somatostatin, regulates only the interaction of insulin-degrading-enzyme with larger substrates (such as insulin and beta-amyloid1-40) in a differing fashion according to their various modes of binding to the enzyme. A second exosite, which is involved in the regulation of enzymatic processing by the enzyme of all substrates investigated (including a 10-25 amino acid long amyloid-like peptide, bradykinin and somatostatin itself), probably acts through the alteration of an open-closed equilibrium) [Tundo 2016]; [(7-methoxycoumarin-4-yl)acetyl]-RPPGFSAFK(Dnp)-OH + H2O => [(7-methoxycoumarin-4-yl)acetyl]-RPPGF + SAFK(Dnp)-OH [Maianti 2019]; (7-methoxycoumarin-4-yl)acetyl-KLVFFAEDK(Dnp)-OH + H2O -> ? (fluorogenic substrate derived from the reported Abeta1-40 core peptide cleavage sequence. The R183Q mutant enzyme exhibits significantly decreased rate of fluorogenic peptide hydrolysis, yet retains similar binding affinity by comparison with the wild-type enzyme) [Smith-Carpenter 2018]; 7-methoxycoumarin-4-yl-acetyl-RPPGFSAFK-2,4-dinitrophenyl + H2O -> ? [Smith-Carpenter 2018]; amyloid beta-peptide (Abeta1-40) + H2O -> ? (recombinant R183Q mutant enzyme is less active than the recombinant wild-type enzyme against recombinant amyloid beta-peptide (Abeta1-40)) [Smith-Carpenter 2018]
Metals and ions in Homo sapiens: Ca2+ (chelator-treated enzyme can be reactivated by Ca2+) [Duckworth 1990]; Mn2+ (chelator-treated enzyme can be reactivated by Mn2+) [Duckworth 1990]; Mn2+ (zinc and manganese are associated with the enzyme, with approximately 10times more zinc than manganese being present, one or both of these two metals are endogenously associated with this enzyme) [Ebrahim 1991]; Zinc (zinc and manganese are associated with the enzyme, with approximately 10times more zinc than manganese being present, one or both of these two metals are endogenously associated with this enzyme) [Ebrahim 1991]; Zn2+ (contains zinc, essential for its proteolytic activity) [Kurochkin 2001]; Zn2+ (one Zn2+ bound at the active site, with the zinc-binding motif HXXEH) [Hersh 2006]; Zn2+ (a zinc metalloprotease) [Radulescu 2007, Kim 2007, Charton 2014]; Zn2+ (a zinc metalloprotease, the catalytic water that is coordinated by a zinc ion also interacts with a glutamate residue, which serves as the general acid/base catalyst) [Im 2007]; Zn2+ (zinc metalloprotease) [Bernstein 2008, Ivancic 2018]; thiol (the enzyme is a neutral thiol metalloprotease requiring both free thiol and divalent cations for activity) [Qiu 2006]; Zn2+ (the enzyme is a neutral thiol metalloprotease requiring both free thiol and divalent cations for activity) [Qiu 2006]; Zn2+ (dependent on, zinc metallopeptidase, simulated structures of the Zn2+ metal center, overview) [Bora 2010a]; Zn2+ (a zinc-binding protease. The metal center in human IDE is chelated by His108, His112, and Glu189. The more external residues Tyr831, Glu111, Thr220, Gly221, Glu182, and Arg824 are also determined. Among these last residues, mainly Glu182, although not directly involved as metal ligand, plays a fundamental role in influencing metal recognition and binding by zinc proteins) [Amata 2009]; Zn2+ (dependent on) [Manolopoulou 2009, Hulse 2009]; Zn2+ (dependent on, metallopeptidase) [Ralat 2009]; Zn2+ (metallopeptidase) [Bernstein 2009]; Zn2+ (dependent on, IDE is a zinc-metalloprotease) [Zhang 2010]; Zn2+ (contains zinc) [Grasso 2015a, Tundo 2013, McCord 2013]; Zn2+ (zinc metalloendopeptidase) [Stefanidis 2018]
Activators (+) in Homo sapiens: ADP (activates, the activating effect of ATP is greater than hat of ADP, which in turn is much greater than that of AMP) [Im 2007]; AMP (activates, the activating effect of ATP is greater than hat of ADP, which in turn is much greater than that of AMP) [Im 2007]; ATP (activates the wild-type enzyme by about 300%, mutant D426C/K899C by about 50%, ATP enhances IDE activity by inducing a direct conformational change within individual IDE molecules, overview. The activating effect of ATP is greater than that of ADP, which in turn is much greater than that of AMP. The activation of IDE by ATP might be attributable to non-specific solvent effects rather than to specific interactions with a bona fide nucleotide binding domain) [Im 2007]; CTP [Im 2007]; GTP [Im 2007]; purine nucleotide triphosphates are better activators than pyrimidine nucleotide triphosphates [Im 2007]; TTP [Im 2007]; Somatostatin (somatostatin binding to IDE brings about a concentration-dependent structural change of the secondary and tertiary structure of the enzyme, revealing two possible binding sites. The higher affinity binding site disappears upon inactivation of IDE by ethylenediaminetetraacetic acid, which chelates the catalytic Zn2+ ion) [Ciaccio 2009]; A23187 (calcium ionophore, increases extracellular IDE activity, but only under conditions that also elicit cytotoxicity) [Zhao 2009]; amyloid beta-induced oxidation of IDE by 4-hydroxy-nonenal does not affect IDE activity in human neuroblastoma SH-SY5Y cells, but rapidly induces IDE expression [Wang 2009]; 5-(4-chlorophenyl)-2-[(E)-{[(5-chloro-1,2,3-thiadiazol-4-yl)methoxy]imino}methyl]cyclohexane-1,3-dione (direct stimulation of IDE, acts highly synergistically with ATP, Ia1 activates the degradation of amyloid beta by about 700% in presence other shorter substrates) [Cabrol 2009]; ATP (direct stimulation of IDE, acts highly synergistically with Ia1 and Ia2. The putative ATP-binding domain is a key modulator of IDE proteolytic activity) [Cabrol 2009]; synthesis and analysis of synthetic small-molecule activators, structure-activity relationships, overview [Cabrol 2009]; N-(3-chlorophenyl)-4-[5-(furan-2-yl)-1H-pyrazol-3-yl]piperidine-1-carboxamide (direct stimulation of IDE, acts highly synergistically with ATP, Ia2 activates the degradation of amyloid beta by about 400% in presence of other shorter substrates) [Cabrol 2009]; bradykinin [Song 2011]; dynorphin B9 [Song 2011]; resveratrol (incubation with resveratrol results in a substantial increase in Abeta42 fragmentation compared to the control, signifying that the polyphenol sustains insulin-degrading enzyme-dependent degradation of Abeta42 and its fragments) [Krasinski 2018]
Activators (+) in Homo sapiens: alpha-synuclein (a peptide with the C-terminal 44 residues of alpha-synuclein increases insulin-degrading enzyme proteolysis to the same degree as full-length alpha-synuclein. A peptide containing the first 97 residues of alpha-synuclein does not improve insulin-degrading enzyme activity. Because the alpha-synuclein C-terminus is acidic, the interaction appears to involve electrostatic attraction with basic exosite of insulin-degrading enzyme) [Sharma 2015]; Somatostatin (enhances the proteolytic processing of a synthetic beta-amyloid-peptide. In addition to being a substrate, somatostatin is also able to bind to two additional exosites, which play different roles according to the size of the substrate and its binding mode to the catalytic cleft of the enzyme. One exosite, which displays high affinity for somatostatin, regulates only the interaction of insulin-degrading-enzyme with larger substrates (such as insulin and beta-amyloid1-40) in a differing fashion according to their various modes of binding to the enzyme. A second exosite, which is involved in the regulation of enzymatic processing by the enzyme of all substrates investigated (including a 10-25 amino acid long amyloid-like peptide, bradykinin and somatostatin itself), probably acts through the alteration of an open-closed equilibrium) [Tundo 2016]
Inhibitors (-) in Homo sapiens: 1,10-phenanthroline [Ding 1992, Leissring 2004, Im 2007, Hulse 2009]; bacitracin [Ding 1992]; Chelating agents [Ding 1992]; EDTA [Ding 1992]; not: phenylmethanesulfonyl fluoride; not: phosphoramidon [Ding 1992]; NEM [Ding 1992]; Sulfhydryl-alkylating agents [Ding 1992]; sulfhydryl-modifying reagents (Drosophila, human and rat enzyme inhibited, bacterial enzyme not) [Becker 1995]; not: the enzyme is inhibited by cysteine protease inhibitors as well as metalloprotease inhibitors [Perlman 1993]; bacitracin (the inhibitory effect in enhanced by ATP) [Im 2007]; hydrogen peroxide [Malito 2008]; N-ethylmaleimide [Malito 2008]; S-nitrosoglutathione (potent inhibition at physiologically relevant concentrations) [Malito 2008]; in patients with V97L mutation of presenilin 1, insulysin activity on the plasma membranes is reduction concomitantly with increased levels of extracellular and intracellular amyloid beta42. In the presenilin 1 V97L mutant-transfected SH-SY5Y cell line, increase of intracellular amyloid beta42 is associated with decreased expression and activity of insulysin in the cytosol and endoplasmic reticulum [Qin 2008]; EDTA (the activation of IDE disappears upon inactivation by EDTA, which chelates the catalytic Zn2+ ion) [Ciaccio 2009]; amyloid beta-induced oxidation of IDE by 4-hydroxy-nonenal does not affect IDE activity in human neuroblastoma SH-SY5Y cells, but rapidly induces IDE expression [Wang 2009]; hydrogen peroxide (the oxidative burst of BV-2 microglial cells leads to oxidation of secreted IDE at Cys residues, e.g. Cys819, Cys110, Cys257, and Cys178, leading to the reduced activity after 4 h versus amyloid beta degradation, increases IDE oligomerization, and decreases IDE thermostability. Within the first 4 h of incubation at 37°C, the control and H2O2-treated enzyme does not lose any relative activity. The inhibitory response of IDE is substrate-dependent, biphasic for amyloid beta degradation but monophasic for a shorter bradykinin-mimetic substrate, mutational analysis, overview. Only Cys819 modification plays a prominent role in the change of enzyme properties) [Ralat 2009]; NEM (modifies Cys819 and inhibits IDE) [Ralat 2009]; S-nitrosoglutathione (the oxidative burst of BV-2 microglial cells leads nitrosylation of secreted IDE at Cys residues, e.g. Cys819, Cys110, Cys257, and Cys178, leading to the reduced activity versus amyloid beta degradation, increases IDE oligomerization, and decreases IDE thermostability. This inhibitory response of IDE is substrate-dependent, biphasic for amyloid beta degradation but monophasic for a shorter bradykinin-mimetic substrate, mutational analysis, overview. Only Cys819 modification plays a prominant role in the change of enzyme properties) [Ralat 2009]
Inhibitors (-) in Homo sapiens: 1,10-phenanthroline (a Zn2+ chelator) [Zhang 2010]; insulin-like peptide 3 (IDE degrades insulin quickly, and addition of INSL3 significantly decreases insulin degradation, competitive inhibition) [Zhang 2010]; ATP (interacts via the phosphate moiety, inhibits IDE and shifts the oligomeric equilibrium promoting the transition from tetramer to dimer and from closed to open state) [Hulse 2009]; protein ANP [Ralat 2011a]; protein BNP [Ralat 2011a]; protein CNP [Ralat 2011a]; protein DNP [Ralat 2011a]; urodilatin [Ralat 2011a]; nestin (potently inhibits the cleavage of ubiquitin by IDE) [Ralat 2011b]; Ub1-72 (cleaved ubiquitin) [Ralat 2011b]; Ub1-74 (cleaved ubiquitin) [Ralat 2011b]; ubiquitin [Ralat 2011b]; nitric oxide (amyloid beta peptide degradation by IDE is inhibited by NO donor Sin-1) [Kummer 2012]; ((((S)-1-benzylcarbamoyl-2-(1H-imidazol-4-yl)-ethylcarbamoyl)-methyl)-(3-phenyl-propyl)-amino)-acetic acid [Charton 2014]; ((((S)-2-(1H-imidazol-4-yl)-1-(3-methyl-(1,2,4)oxadiazol-5-yl)-ethylcarbamoyl)-methyl)-(3-phenyl-propyl)-amino)-acetic acid [Charton 2014]; ((((S)-2-(1H-imidazol-4-yl)-1-(3-methyl-(1,2,4)oxadiazol-5-yl)-ethylcarbamoyl)-methyl)-(3-phenyl-propyl)-amino)-acetic acid methyl ester (less than 10% inhibition at 0.1 mM) [Charton 2014]; ((((S)-2-(1H-imidazol-4-yl)-1-methylcarbamoylethylcarbamoyl)-methyl)-(3-phenyl-propyl)-amino)-acetic acid (BDM43079) [Charton 2014]; ((((S)-2-(1H-imidazol-4-yl)-1-methylcarbamoylethylcarbamoyl)-methyl)-(3-phenyl-propyl)-amino)-acetic acid methyl ester (less than 10% inhibition at 0.1 mM) [Charton 2014]; ((((S)-2-hydroxy-1-(1H-imidazol-4-ylmethyl)-ethylcarbamoyl)-methyl)-(3-phenyl-propyl)-amino)-acetic acid [Charton 2014]; (benzyl-(((S)-1-benzylcarbamoyl-2-(1H-imidazol-4-yl)-ethylcarbamoyl)-methyl)-amino)-acetic acid [Charton 2014]; (benzyl-(((S)-1-carbamoyl-2-(1H-imidazol-4-yl)-ethylcarbamoyl)-methyl)-amino)-acetic acid [Charton 2014]; (benzyl-(((S)-1-dimethylcarbamoyl-2-(1H-imidazol-4-yl)-ethylcarbamoyl)-methyl)-amino)-acetic acid [Charton 2014]; (benzyl-(((S)-2-(1H-imidazol-4-yl)-1-methylcarbamoylethylcarbamoyl)-methyl)-amino)-acetic acid [Charton 2014]; (benzyl-(((S)-2-hydroxy-1-(1H-imidazol-4-ylmethyl)-ethylcarbamoyl)-methyl)-amino)-acetic acid [Charton 2014]; (benzyl-((2-(1H-imidazol-4-yl)-ethylcarbamoyl)-methyl)-amino)-acetic acid (less than 10% inhibition at 0.1 mM) [Charton 2014]; (S)-2-(2-((4-tert-butyl-benzyl)-carboxymethyl-amino)-acetylamino)-3-(1H-imidazol-4-yl)-propionic acid methyl ester [Charton 2014]
Inhibitors (-) in Homo sapiens: (S)-2-(2-(benzoyl-carboxymethyl-amino)-acetylamino)-3-(1H-imidazol-4-yl)-propionic acid methyl ester (less than 10% inhibition at 0.1 mM) [Charton 2014]; (S)-2-(2-(benzyl-(1H-tetrazol-5-ylmethyl)-amino)-acetylamino)-3-(1H-imidazol-4-yl)-N-methyl-propionamide (less than 10% inhibition at 0.1 mM) [Charton 2014]; (S)-2-(2-(benzyl-(2-carboxy-ethyl)-amino)-acetylamino)-3-(1H-imidazol-4-yl)-propionic acid methyl ester (less than 10% inhibition at 0.1 mM) [Charton 2014]; (S)-2-(2-(benzyl-(2-hydroxy-3,4-dioxo-cyclobut-1-enyl)-amino)-acetylamino)-3-(1H-imidazol-4-yl)-propionic acid methyl ester [Charton 2014]; (S)-2-(2-(benzyl-carbamoylmethyl-amino)-acetylamino)-3-(1H-imidazol-4-yl)-propionic acid methyl ester (less than 10% inhibition at 0.1 mM) [Charton 2014]; (S)-2-(2-(benzyl-carboxymethyl-amino)-acetylamino)-3-(1H-imidazol-4-yl)-propionic acid (less than 10% inhibition at 0.1 mM) [Charton 2014]; (S)-2-(2-(benzyl-carboxymethyl-amino)-acetylamino)-3-(1H-imidazol-4-yl)-propionic acid isopropyl ester [Charton 2014]; (S)-2-(2-(benzyl-carboxymethyl-amino)-acetylamino)-3-(1H-imidazol-4-yl)-propionic acid methyl ester [Charton 2014]; (S)-2-(2-(benzyl-carboxymethyl-amino)-acetylamino)-3-(1H-imidazol-4-yl)-propionic acid tert-butyl ester [Charton 2014]; (S)-2-(2-(benzyl-carboxymethyl-amino)-acetylamino)-3-(1H-indol-3-yl)-propionic acid methyl ester (less than 10% inhibition at 0.1 mM) [Charton 2014]; (S)-2-(2-(benzyl-carboxymethyl-amino)-acetylamino)-3-(3H-imidazol-4-yl)-propionic acid isobutyl ester [Charton 2014]; (S)-2-(2-(benzyl-carboxymethyl-amino)-acetylamino)-3-phenyl-propionic acid methyl ester (less than 10% inhibition at 0.1 mM) [Charton 2014]; (S)-2-(2-(benzyl-carboxymethyl-amino)-acetylamino)-5-guanidino-pentanoic acid methyl ester [Charton 2014]; (S)-2-(2-(benzyl-hydroxycarbamoylmethyl-amino)-acetylamino)-3-(1H-imidazol-4-yl)-propionic acid methyl ester [Charton 2014]; (S)-2-(2-(benzyl-methoxycarbonylmethyl-amino)-acetylamino)-3-(1H-imidazol-4-yl)-propionic acid methyl ester (less than 10% inhibition at 0.1 mM) [Charton 2014]; (S)-2-(2-(benzyloxycarbonyl-carboxymethyl-amino)-acetylamino)-3-(1H-imidazol-4-yl)-propionic acid methyl ester (less than 10% inhibition at 0.1 mM) [Charton 2014]; (S)-2-(2-(carboxymethyl-(1-methyl-3-phenyl-propyl)-amino)-acetylamino)-3-(1H-imidazol-4-yl)-propionic acid methyl ester [Charton 2014]; (S)-2-(2-(carboxymethyl-(2-(1H-indol-3-yl)-ethyl)-amino)-acetylamino)-3-(1H-imidazol-4-yl)-propionic acid methyl ester [Charton 2014]
Inhibitors (-) in Homo sapiens: (S)-2-(2-(carboxymethyl-(3-phenyl-propionyl)-amino)-acetylamino)-3-(1H-imidazol-4-yl)-propionic acid methyl ester (less than 10% inhibition at 0.1 mM) [Charton 2014]; (S)-2-(2-(carboxymethyl-(3-phenyl-propyl)-amino)-acetylamino)-3-(1H-imidazol-4-yl)-propionic acid methyl ester [Charton 2014]; (S)-2-(2-(carboxymethyl-(3-phenyl-propyl)-amino)-acetylamino)-3-(1H-imidazol-4-yl)-propionic acid tert-butyl ester [Charton 2014]; (S)-2-(2-(carboxymethyl-(4-fluoro-benzyl)-amino)-acetylamino)-3-(1H-imidazol-4-yl)-propionic acid methyl ester [Charton 2014]; (S)-2-(2-(carboxymethyl-(4-methyl-benzyl)-amino)-acetylamino)-3-(1H-imidazol-4-yl)-propionic acid methyl ester [Charton 2014]; (S)-2-(2-(carboxymethyl-(4-phenyl-butyl)-amino)-acetylamino)-3-(1H-imidazol-4-yl)-propionic acid methyl ester [Charton 2014]; (S)-2-(2-(carboxymethyl-(4-trifluoromethyl-benzyl)-amino)-acetylamino)-3-(1H-imidazol-4-yl)-propionic acid methyl ester [Charton 2014]; (S)-2-(2-(carboxymethyl-(n-hexyl)-amino)-acetylamino)-3-(1H-imidazol-4-yl)-propionic acid methyl ester [Charton 2014]; (S)-2-(2-(carboxymethyl-amino)-acetylamino)-3-(1Himidazol-4-yl)-propionic acid methyl ester (less than 10% inhibition at 0.1 mM) [Charton 2014]; (S)-2-(2-(carboxymethyl-methyl-amino)-acetylamino)-3-(1H-imidazol-4-yl)-propionic acid methyl ester (less than 10% inhibition at 0.1 mM) [Charton 2014]; (S)-2-(2-(carboxymethyl-naphthalen-2-ylmethyl-amino)-acetylamino)-3-(1H-imidazol-4-yl)-propionic acid methyl ester [Charton 2014]; (S)-2-(2-(carboxymethyl-phenethyl-amino)-acetylamino)-3-(1H-imidazol-4-yl)-propionic acid methyl ester [Charton 2014]; (S)-2-(2-(carboxymethyl-phenyl-amino)-acetylamino)-3-(1H-imidazol-4-yl)-propionic acid methyl ester (less than 10% inhibition at 0.1 mM) [Charton 2014]; (S)-2-(2-(carboxymethyl-phenylacetyl-amino)-acetylamino)-3-(1H-imidazol-4-yl)-propionic acid methyl ester (less than 10% inhibition at 0.1 mM) [Charton 2014]; (S)-2-(2-(carboxymethyl-pyridin-4-ylmethyl-amino)-acetylamino)-3-(1H-imidazol-4-yl)-propionic acid methyl ester [Charton 2014]; (S)-2-(2-benzylamino-acetylamino)-3-(1H-imidazol-4-yl)-propionic acid methyl ester (less than 10% inhibition at 0.1 mM) [Charton 2014]; 3-(((S)-1-methoxy-1-oxo-3-imidazol-2-yl)carbamoyl)-1,2,3,4-tetrahydroisoquinoline-2-ethanoic acid [Charton 2014]; 3-benzyl-4-((S)-2-(1H-imidazol-4-yl)-1-methylcarbamoylethylcarbamoyl)-butyric acid (less than 10% inhibition at 0.1 mM) [Charton 2014]; methyl [(2S)-2-(5-[5-[4-([(2S)-2-[(3S)-3-amino-2-oxopiperidin-1-yl]-2-cyclohexylacetyl]amino)phenyl]pentyl]-2-fluorophenyl)-3-(quinolin-3-yl)propyl]carbamate [Durham 2015]
Inhibitors (-) in Homo sapiens: methyl [(2S)-2-[4-([5-[4-([(2S)-2-[(3S)-3-amino-2-oxopiperidin-1-yl]-2-cyclohexylacetyl]amino)phenyl]pentyl]oxy)phenyl]-3-(quinolin-3-yl)butyl]carbamate [Durham 2015]; (11R,12S,13S)-13-(hydroxymethyl)-12-(2'-methylbiphenyl-4-yl)-9-[[2-(trifluoromethyl)phenyl]sulfonyl]-1,9-diazabicyclo[9.2.0]tridecan-2-one (half-maximum effective concentration in fluorogenic decapeptide ([(7-methoxycoumarin-4-yl)acetyl]-RPPGFSAFK(Dnp)-OH) cleavage assay: 0.00006 mM) [Maianti 2019]; (3R,6S,9S,12E,16S)-9-(4-aminobutyl)-3-(4-benzoylbenzyl)-6-(cyclohexylmethyl)-2,5,8,11,14-pentaoxo-1,4,7,10,15-pentaazacycloicos-12-ene-16-carboxamide (half-maximum effective concentration in fluorogenic decapeptide ([(7-methoxycoumarin-4-yl)acetyl]-RPPGFSAFK(Dnp)-OH) cleavage assay: 0.00005 mM) [Maianti 2019]; (7R,8S,9S)-8-(2',3'-dimethylbiphenyl-4-yl)-9-(hydroxymethyl)-5-[[2-(trifluoromethyl)phenyl]sulfonyl]-1,5-diazabicyclo[5.2.0]nonan-2-one (half-maximum effective concentration in fluorogenic decapeptide ([(7-methoxycoumarin-4-yl)acetyl]-RPPGFSAFK(Dnp)-OH) cleavage assay: 0.00012 mM) [Maianti 2019]; (8R,9R,10S)-N-cyclopentyl-10-(hydroxymethyl)-9-(2'-methylbiphenyl-4-yl)-1,6-diazabicyclo[6.2.0]decane-6-carboxamide (the inhibitor fully blocks insulin degradation in a concentration-dependent manner, while only weakly and partially inhibiting glucagon degradation. It inhibits wild-type enzyme, but does not inhibit A479L exo-site variant. It displays decreased affinity) [Maianti 2019]; (8R,9S,10S)-9-(2',3'-dimethylbiphenyl-4-yl)-10-(fluoromethyl)-6-[[2-(trifluoromethyl)phenyl]sulfonyl]-1,6-diazabicyclo[6.2.0]decane (half-maximum effective concentration in fluorogenic decapeptide ([(7-methoxycoumarin-4-yl)acetyl]-RPPGFSAFK(Dnp)-OH) cleavage assay: 0.000024 mM) [Maianti 2019]; (8R,9S,10S)-9-(2',3'-dimethylbiphenyl-4-yl)-10-(hydroxymethyl)-6-[[2-(trifluoromethyl)phenyl]sulfonyl]-1,6-diazabicyclo[6.2.0]decan-2-one (half-maximum effective concentration in fluorogenic decapeptide ([(7-methoxycoumarin-4-yl)acetyl]-RPPGFSAFK(Dnp)-OH) cleavage assay: 0.00008 mM) [Maianti 2019]; (8R,9S,10S)-9-(2',3'-dimethylbiphenyl-4-yl)-10-(methoxymethyl)-6-[[2-(trifluoromethyl)phenyl]sulfonyl]-1,6-diazabicyclo[6.2.0]decane (half-maximum effective concentration in fluorogenic decapeptide ([(7-methoxycoumarin-4-yl)acetyl]-RPPGFSAFK(Dnp)-OH) cleavage assay: 0.000075 mM) [Maianti 2019]; (8R,9S,10S)-9-(2',3'-dimethylbiphenyl-4-yl)-6-[[2-(trifluoromethyl)phenyl]sulfonyl]-1,6-diazabicyclo[6.2.0]decane-10-carboxylic acid (half-maximum effective concentration in fluorogenic decapeptide ([(7-methoxycoumarin-4-yl)acetyl]-RPPGFSAFK(Dnp)-OH) cleavage assay: 0.0005 mM) [Maianti 2019]

References:
[Ding 1992] Ding, L.; Becker, A.B.; Suzuki, A.; Roth, R.A. Comparison of the enzymatic and biochemical properties of human insulin-degrading enzyme and Escherichia coli protease III (1992), J. Biol. Chem., 267, 2414-2420.
[Duckworth 1990] Duckworth, W.C.; Hamel, F.G.; Bennett, R.; Ryan, M.P.; Roth, R.A. Human red blood cell insulin-degrading enzyme and rat skeletal muscle insulin protease share antigenic sites and generate identical products from insulin (1990), J. Biol. Chem., 265, 2984-2987.
[Becker 1995] Becker, A.B.; Roth, R.A. Insulysin and pitrilysin: insulin-degrading enzymes of mammals and bacteria (1995), Methods Enzymol., 248, 693-703.
[Ebrahim 1991] Ebrahim, A.; Hamel, F.G.; Bennett, R.G.; Duckworth, W.C. Identification of the metal associated with the insulin degrading enzyme (1991), Biochem. Biophys. Res. Commun., 181, 1398-1406.
[Perlman 1993] Perlman, R.K.; Gehm, B.D.; Kuo, W.L.; Rosner, M.R. Functional analysis of conserved residues in the active site of insulin-degrading enzyme (1993), J. Biol. Chem., 268, 21538-21544.
[Kurochkin 2001] Kurochkin, I.V. Insulin-degrading enzyme: embarking on amyloid destruction (2001), Trends Biochem. Sci., 26, 421-425.
[Leissring 2004] Leissring, M.A.; Farris, W.; Wu, X.; Christodoulou, D.C.; Haigis, M.C.; Guarente, L.; Selkoe, D.J. Alternative translation initiation generates a novel isoform of insulin-degrading enzyme targeted to mitochondria (2004), Biochem. J., 383, 439-446.
[Hersh 2006] Hersh, L.B. The insulysin (insulin degrading enzyme) enigma (2006), Cell. Mol. Life Sci., 63, 2432-2434.
[Radulescu 2007] Radulescu, R.T.; Hufnagel, C.; Luppa, P.; Hellebrand, H.; Kuo, W.L.; Rosner, M.R.; Harbeck, N.; Giersig, C.; Meindl, A.; Schmitt, M.; Weirich, G. Immunohistochemical demonstration of the zinc metalloprotease insulin-degrading enzyme in normal and malignant human breast: correlation with tissue insulin levels (2007), Int. J. Oncol., 30, 73-80.
[Im 2007] Im, H.; Manolopoulou, M.; Malito, E.; Shen, Y.; Zhao, J.; Neant-Fery, M.; Sun, C.Y.; Meredith, S.C.; Sisodia, S.S.; Leissring, M.A.; Tang, W.J. Structure of substrate-free human insulin-degrading enzyme (IDE) and biophysical analysis of ATP-induced conformational switch of IDE (2007), J. Biol. Chem., 282, 25453-25463.
[Kim 2007] Kim, M.; Hersh, L.B.; Leissring, M.A.; Ingelsson, M.; Matsui, T.; Farris, W.; Lu, A.; Hyman, B.T.; Selkoe, D.J.; Bertram, L.; Tanzi, R.E. Decreased catalytic activity of the insulin-degrading enzyme in chromosome 10-linked Alzheimer disease families (2007), J. Biol. Chem., 282, 7825-7832.
[Bernstein 2008] Bernstein, H.G.; Lendeckel, U.; Bukowska, A.; Ansorge, S.; Ernst, T.; Stauch, R.; Truebner, K.; Steiner, J.; Dobrowolny, H.; Bogerts, B. Regional and cellular distribution patterns of insulin-degrading enzyme in the adult human brain and pituitary (2008), J. Chem. Neuroanat., 35, 216-224.
[Qiu 2006] Qiu, W.Q.; Folstein, M.F. Insulin, insulin-degrading enzyme and amyloid beta-peptide in Alzheimers disease: review and hypothesis (2006), Neurobiol. Aging, 27, 190-198.
[Malito 2008] Malito, E.; Ralat, L.A.; Manolopoulou, M.; Tsay, J.L.; Wadlington, N.L.; Tang, W.J. Molecular bases for the recognition of short peptide substrates and cysteine-directed modifications of human insulin-degrading enzyme (2008), Biochemistry, 47, 12822-12834.
[Qin 2008] Qin, W.; Jia, J. Down-regulation of insulin-degrading enzyme by presenilin 1 V97L mutant potentially underlies increased levels of amyloid beta 42 (2008), Eur. J. Neurosci., 27, 2425-2432.
[Ciaccio 2009] Ciaccio, C.; Tundo, G.R.; Grasso, G.; Spoto, G.; Marasco, D.; Ruvo, M.; Gioia, M.; Rizzarelli, E.; Coletta, M. Somatostatin: a novel substrate and a modulator of insulin-degrading enzyme activity (2009), J. Mol. Biol., 385, 1556-1567.
[Zhao 2009] Zhao, J.; Li, L.; Leissring, M.A. Insulin-degrading enzyme is exported via an unconventional protein secretion pathway (2009), Mol. Neurodegener., 4, 04.
[Bora 2010a] Bora, R.P.; Prabhakar, R. Elucidation of interactions of Alzheimer amyloid beta peptides (Abeta40 and Abeta42) with insulin degrading enzyme: a molecular dynamics study (2010), Biochemistry, 49, 3947-3956.
[Wang 2009] Wang, R.; Wang, S.; Malter, J.S.; Wang, D.S. Effects of 4-hydroxy-nonenal and Amyloid-beta on expression and activity of endothelin converting enzyme and insulin degrading enzyme in SH-SY5Y cells (2009), J. Alzheimers Dis., 17, 489-501.
[Amata 2009] Amata, O.; Marino, T.; Russo, N.; Toscano, M. Human insulin-degrading enzyme working mechanism (2009), J. Am. Chem. Soc., 131, 14804-14811.
[Manolopoulou 2009] Manolopoulou, M.; Guo, Q.; Malito, E.; Schilling, A.B.; Tang, W.J. Molecular basis of catalytic chamber-assisted unfolding and cleavage of human insulin by human insulin-degrading enzyme (2009), J. Biol. Chem., 284, 14177-14188.
[Ralat 2009] Ralat, L.A.; Ren, M.; Schilling, A.B.; Tang, W.J. Protective role of Cys-178 against the inactivation and oligomerization of human insulin-degrading enzyme by oxidation and nitrosylation (2009), J. Biol. Chem., 284, 34005-34018.
[Bernstein 2009] Bernstein, H.G.; Ernst, T.; Lendeckel, U.; Bukowska, A.; Ansorge, S.; Stauch, R.; Have, S.T.; Steiner, J.; Dobrowolny, H.; Bogerts, B. Reduced neuronal expression of insulin-degrading enzyme in the dorsolateral prefrontal cortex of patients with haloperidol-treated, chronic schizophrenia (2009), J. Psychiatr. Res., 43, 1095-1105.
[Cabrol 2009] Cabrol, C.; Huzarska, M.A.; Dinolfo, C.; Rodriguez, M.C.; Reinstatler, L.; Ni, J.; Yeh, L.A.; Cuny, G.D.; Stein, R.L.; Selkoe, D.J.; Leissring, M.A. Small-molecule activators of insulin-degrading enzyme discovered through high-throughput compound screening (2009), PLoS ONE, 4, e5274.
[Zhang 2010] Zhang, W.J.; Luo, X.; Guo, Z.Y. In vitro degradation of insulin-like peptide 3 by insulin-degrading enzyme (2010), Protein J., 29, 93-98.
[Hulse 2009] Hulse, R.E.; Ralat, L.A.; Wei-Jen, T. Structure, function, and regulation of insulin-degrading enzyme (2009), Vitam. Horm., 80, 635-648.
[Song 2011] Song, E.; Rodgers, D.; Hersh, L. Mixed dimers of insulin-degrading enzyme reveal a cis activation mechanism (2011), J. Biol. Chem., 286, 13853-13858.
[Ralat 2011a] Ralat, L.A.; Guo, Q.; Ren, M.; Funke, T.; Dickey, D.M.; Potter, L.R.; Tang, W.J. Insulin-degrading enzyme modulates the natriuretic peptide-mediated signaling response (2011), J. Biol. Chem., 286, 4670-4679.
[Bora 2010b] Bora, R.; Ozbil, M.; Prabhakar, R. Elucidation of insulin degrading enzyme catalyzed site specific hydrolytic cleavage of amyloid beta peptide: A comparative density functional theory study (2010), J. Biol. Inorg. Chem., 15, 485-495.
[Ralat 2011b] Ralat, L.A.; Kalas, V.; Zheng, Z.; Goldman, R.D.; Sosnick, T.R.; Tang, W.J. Ubiquitin is a novel substrate for human insulin-degrading enzyme (2011), J. Mol. Biol., 406, 454-466.
[Kummer 2012] Kummer, M.P.; Huelsmann, C.; Hermes, M.; Axt, D.; Heneka, M.T. Nitric Oxide Decreases the Enzymatic Activity of Insulin Degrading Enzyme in APP/PS1 Mice (2012), J. Neuroimmune Pharmacol., 7, 165-172.
[Grasso 2015a] Grasso, G.; Satriano, C.; Milardi, D. A neglected modulator of insulin-degrading enzyme activity and conformation: The pH (2015), Biophys. Chem., 203-204, 33-40.
[Charton 2014] Charton, J.; Gauriot, M.; Totobenazara, J.; Hennuyer, N.; Dumont, J.; Bosc, D.; Marechal, X.; Elbakali, J.; Herledan, A.; Wen, X.; Ronco, C.; Gras-Masse, H.; Heninot, A.; Pottiez, V.; Landry, V.; Staels, B.; Liang, W.; Leroux, F.; Tang, W.; Deprez, B.; De Structure-activity relationships of imidazole-derived 2-[N -carbamoylmethyl-alkylamino]acetic acids, dual binders of human insulin-degrading enzyme (2014), Eur. J. Med. Chem., 90, 547-567.
[Tundo 2013] Tundo, G.; Sbardella, D.; Ciaccio, C.; Bianculli, A.; Orlandi, A.; Desimio, M.; Arcuri, G.; Coletta, M.; Marini, S. Insulin-degrading enzyme (IDE): A novel heat shock-like protein (2013), J. Biol. Chem., 288, 2281-2289.
[Abdul-Hay 2012] Abdul-Hay, S.O.; Sahara, T.; McBride, M.; Kang, D.; Leissring, M.A. Identification of BACE2 as an avid beta-amyloid-degrading protease (2012), Mol. Neurodegener., 7, 46.
[McCord 2013] McCord, L.; Liang, W.; Dowdell, E.; Kalas, V.; Hoey, R.; Koide, A.; Koide, S.; Tang, W. Conformational states and recognition of amyloidogenic peptides of human insulin-degrading enzyme (2013), Proc. Natl. Acad. Sci. USA, 110, 13827-13832.
[Krasinski 2018] Krasinski, C.A.; Ivancic, V.A.; Zheng, Q.; Spratt, D.E.; Lazo, N.D. Resveratrol sustains insulin-degrading enzyme activity toward Abeta42 (2018), ACS Omega, 3, 13275-13282 .
[Sharma 2015] Sharma, S.K.; Chorell, E.; Wittung-Stafshede, P. Insulin-degrading enzyme is activated by the C-terminus of alpha-synuclein (2015), Biochem. Biophys. Res. Commun., 466, 192-195 .
[Kurochkin 2017] Kurochkin, I.V.; Guarnera, E.; Wong, J.H.; Eisenhaber, F.; Berezovsky, I.N. Toward allosterically increased catalytic activity of insulin-degrading enzyme against amyloid peptides (2017), Biochemistry, 56, 228-239 .
[Stefanidis 2018] Stefanidis, L.; Fusco, N.D.; Cooper, S.E.; Smith-Carpenter, J.E.; Alper, B.J. Molecular determinants of substrate specificity in human insulin-degrading enzyme (2018), Biochemistry, 57, 4903-4914 .
[Hubin 2016] Hubin, E.; Cioffi, F.; Rozenski, J.; van Nuland, N.A.; Broersen, K. Characterization of insulin-degrading enzyme-mediated cleavage of Abeta in distinct aggregation states (2016), Biochim. Biophys. Acta, 1860, 1281-1290 .
[Ivancic 2018] Ivancic, V.A.; Krasinski, C.A.; Zheng, Q.; Meservier, R.J.; Spratt, D.E.; Lazo, N.D. Enzyme kinetics from circular dichroism of insulin reveals mechanistic insights into the regulation of insulin-degrading enzyme (2018), Biosci. Rep., 38, BSR20181416 .
[Tundo 2016] Tundo, G.R.; Di Muzio, E.; Ciaccio, C.; Sbardella, D.; Di Pierro, D.; Polticelli, F.; Coletta, M.; Marini, S. Multiple allosteric sites are involved in the modulation of insulin-degrading-enzyme activity by somatostatin (2016), FEBS J., 283, 3755-3770 .
[Durham 2015] Durham, T.B.; Toth, J.L.; Klimkowski, V.J.; Cao, J.X.; Siesky, A.M.; Alexander-Chacko, J.; Wu, G.Y.; Dixon, J.T.; McGee, J.E.; Wang, Y.; Guo, S.Y.; Cavitt, R.N.; Schindler, J.; Thibodeaux, S.J.; Calvert, N.A.; Coghlan, M.J.; Sindelar, D.K.; Christe, M.; Kiselyov, V.V.; Michael, M.D.; Sloop, K.W. Dual exosite-binding inhibitors of insulin-degrading enzyme challenge its role as the primary mediator of insulin clearance in vivo (2015), J. Biol. Chem., 290, 20044-20059 .
[Maianti 2019] Maianti, J.P.; Tan, G.A.; Vetere, A.; Welsh, A.J.; Wagner, B.K.; Seeliger, M.A.; Liu, D.R. Substrate-selective inhibitors that reprogram the activity of insulin-degrading enzyme (2019), Nat. Chem. Biol., 15, 565-574 .
[Smith-Carpenter 2018] Smith-Carpenter, J.E.; Alper, B.J. Functional requirement for human pitrilysin metallopeptidase 1 arginine 183, mutated in amyloidogenic neuropathy (2018), Protein Sci., 27, 861-873 .